Target: NRF1
Organism: Homo sapiens
Identifier: Q16656
Protein name: Nuclear respiratory factor 1

Regulation collected from pathway and interaction resources:
AKT1 (RAC-alpha serine/threonine-protein kinase) activates NRF1 [SPIKE; PMID 16230352]
ATM (Serine-protein kinase ATM) acts on NRF1 [PhosphoSite; PMID 30642892]
CDK2 (Cyclin-dependent kinase 2) acts on NRF1 [PhosphoSite, Sparser; PMID 31350280]
JUN (Transcription factor Jun) acts on NRF1 [NRF2ome; PMID 9872330]
JUNB (Transcription factor JunB) acts on NRF1 [NRF2ome; PMID 9872330]
JUND (Transcription factor JunD) acts on NRF1 [NRF2ome; PMID 9872330]
Signalling regulators without a cited paper, each acts on NRF1: CDK1 [PhosphoPoint]
ESR1 (Estrogen receptor) induces transcription of NRF1 [DoRothEA-A, ExTRI, GEREDB, HTRI, HTRIdb, TRRUST, DoRothEA confidence A; PMID 18048642, 21486948, 23892277]
ESR2 (Estrogen receptor beta) induces transcription of NRF1 [ExTRI, HTRI, HTRIdb, DoRothEA confidence D; PMID 18048642, 21233487]
CREB1 (Cyclic AMP-responsive element-binding protein 1) induces transcription of NRF1 [ExTRI, NTNU.Curated, Pavlidis2021, TRRUST, DoRothEA confidence D; PMID 20587593]
MEF2A (Myocyte-specific enhancer factor 2A) induces transcription of NRF1 [TRRUST, DoRothEA confidence D; PMID 18222924]
NFKB1 complex induces transcription of NRF1 [ExTRI, NTNU.Curated, Pavlidis2021, TRRUST; PMID 20587593]
NFKB1 (Nuclear factor NF-kappa-B p105 subunit) induces transcription of NRF1 [TRRUST, DoRothEA confidence D; PMID 20587593]
NFKB1+NFKB2 complex induces transcription of NRF1 [ExTRI, NTNU.Curated, Pavlidis2021, TRRUST; PMID 20587593]
NFKB1+REL complex induces transcription of NRF1 [ExTRI, NTNU.Curated, Pavlidis2021, TRRUST; PMID 20587593]
NFKB1+RELA complex induces transcription of NRF1 [ExTRI, NTNU.Curated, Pavlidis2021, TRRUST; PMID 20587593]
NFKB1+RELB complex induces transcription of NRF1 [ExTRI, NTNU.Curated, Pavlidis2021, TRRUST; PMID 20587593]
NFKB2 complex induces transcription of NRF1 [ExTRI, NTNU.Curated, Pavlidis2021, TRRUST; PMID 20587593]
NFKB2+REL complex induces transcription of NRF1 [ExTRI, NTNU.Curated, Pavlidis2021, TRRUST; PMID 20587593]
NFKB2+RELA complex induces transcription of NRF1 [ExTRI, NTNU.Curated, Pavlidis2021, TRRUST; PMID 20587593]
NFKB2+RELB complex induces transcription of NRF1 [ExTRI, NTNU.Curated, Pavlidis2021, TRRUST; PMID 20587593]
PPARGC1A (Peroxisome proliferator-activated receptor gamma coactivator 1-alpha) induces transcription of NRF1 [GOA, KEGG; PMID 21376232]
REL complex induces transcription of NRF1 [ExTRI, NTNU.Curated, Pavlidis2021, TRRUST; PMID 20587593]
RELA complex induces transcription of NRF1 [ExTRI, NTNU.Curated, Pavlidis2021, TRRUST; PMID 20587593]
RELA (Transcription factor p65) induces transcription of NRF1 [ExTRI, NTNU.Curated, Pavlidis2021, TRRUST, DoRothEA confidence D; PMID 20587593]
RELA+RELB complex induces transcription of NRF1 [ExTRI, NTNU.Curated, Pavlidis2021, TRRUST; PMID 20587593]
RELB complex induces transcription of NRF1 [ExTRI, NTNU.Curated, Pavlidis2021, TRRUST; PMID 20587593]
REL+RELA complex induces transcription of NRF1 [ExTRI, NTNU.Curated, Pavlidis2021, TRRUST; PMID 20587593]
REL+RELB complex induces transcription of NRF1 [ExTRI, NTNU.Curated, Pavlidis2021, TRRUST; PMID 20587593]
hsa-miR-92a-3p targets the mRNA of NRF1 [miRTarBase; PMID 33505436]
Phosphorylation at Ser102 by CDK2 [PhosphoSite]
Phosphorylation at Ser136 by CDK2 [PhosphoSite, Sparser; PMID 31350280]
Phosphorylation at Thr259 by ATM [PhosphoSite]
Binding partners, no direction known: FHL2 [HINT, HuRI, IntAct; PMID 33961781, 25416956]; MAFF [HPRD, NRF2ome; PMID 12490281]; POGZ [HuRI, IntAct; PMID 27107012, 32296183]; PPARGC1A [HPRD, KEGG; PMID 10412986, 11943463]

Intercellular roles and location: intracellular